Curated chemical-gene interactions, Comparative Toxicogenomics Database
Organism: organism not stated

Interactions in context:
- the compound binds to and results in decreased activity of CHRM3 protein (PMID 10353596)

Compound: 4-fluorohexahydrosiladifenidol (MeSH C058297)
